INAFM1 (Homo sapiens): relations recorded in Comparative Toxicogenomics Database

INAFM1 is affected by Licochalcone B [PMID 33647349]; N(alpha)-methyl-L-tryptophan [PMID 31054353]; benzo[a]pyrene [PMID 27901495]; cisplatin [PMID 27392435]; methyl methanesulfonate [PMID 23649840]; niclosamide [PMID 36318118]; ozone [PMID 35430440]; quercetin [PMID 21632981]; sunitinib [PMID 31533062]; thimerosal [PMID 27188386]; triclosan [PMID 30510588]; valproic acid [PMID 23179753, 25979313, 27188386, 28001369, 29154799].